ModelSEED biochemistry: compounds

2-oxo-ATP (cpd39452): formula C10H13N5O14P3, charge -3; SMILES Nc1[nH]c(=O)nc2c1ncn2[C@@H]1O[C@H](COP(=O)([O-])OP(=O)([O-])OP(=O)([O-])O)[C@@H](O)[C@H]1O; InChIKey DJHOBIUAJLDRDQ-UUOKFMHZSA-K; synonyms 2-oxo-ATP tetraanion; 2-oxo-adenosine 5'-triphosphate tetraanion; ChEBI 172878; reaction: H2O + 2-oxo-ATP => PPi + H+ + 2-oxo-AMP (rxn56304)
a 5'-(N(2),N(7)-dimethyl 5'-triphosphoguanosine)-ribonucleoside residue (cpd39453): formula C17H24N5O17P3R2, charge -2; SMILES *O[C@H]1[C@@H](O)[C@H](*)O[C@@H]1COP(=O)([O-])OP(=O)([O-])OP(=O)([O-])OC[C@H]1O[C@@H](n2c[n+](C)c3c(=O)[nH]c(NC)nc32)[C@H](O)[C@@H]1O; ChEBI 172880
C-terminal L-amino acid-(phosphatidylethanolamine)-amidated glycine residue (cpd39459): formula C11H16N3O10PR4, charge 0; SMILES *[NH2+][C@@H](*)C(=O)NCC(=O)NCCOP(=O)([O-])OC[C@@H](COC(*)=O)OC(*)=O; ChEBI 172941
C-terminal L-amino acid-(phosphatidylserine)-amidated glycine residue (cpd39460): formula C12H15N3O12PR4, charge -1; SMILES *[NH2+][C@@H](*)C(=O)NCC(=O)N[C@@H](COP(=O)([O-])OC[C@@H](COC(*)=O)OC(*)=O)C(=O)[O-]; ChEBI 172942
a (8Z,11Z)-eicosadienoyl-containing glycerolipid (cpd39461): formula C20H35OR, charge 0; SMILES *C(=O)CCCCCC/C=C\C/C=C\CCCCCCCC; synonyms C20:2n9-containing glycerolipid; ChEBI 172957; reaction: O2 + 2 H+ + CPD-17404 + 2 Fe(II)-[cytochrome b5] <=> 2 H2O + a (8Z,11Z)-eicosadienoyl-containing glycerolipid + 2 Fe(III)-[cytochrome b5] (rxn56369)
1-O-alkyl-2-acyl-sn-glycero-3-phospho-(1'-myo-inositol-5'-phosphate) (cpd39462): formula C10H15O15P2R2, charge -3; SMILES *OC[C@H](COP(=O)([O-])O[C@H]1[C@H](O)[C@@H](OP(=O)([O-])[O-])[C@H](O)[C@@H](O)[C@H]1O)OC(*)=O; synonyms 1-O-alkyl-2-acyl-sn-glycero-3-phospho-1D-myo-inositol 5-phosphate(3-); 1-alkyl-2-acyl-sn-phosphatidylinositol-5-phosphate(3-); Plasmanylinositol 5-phosphate(3-); ChEBI 173076; reaction: H2O + 1-O-alkyl-2-acyl-sn-glycero-3-phospho-(1'-myo-inositol-5'-phosphate) <=> Phosphate + 1-O-alkyl-2-acyl-sn-glycero-3-phospho-1D-myo-inositol (rxn56385)
a phospho-uridine-phospho-uridine-phospho-ribonucleotide residue (cpd39463): formula C23H27N4O22P3R3, charge -3; SMILES *O[C@H]1[C@@H](O)[C@H](*)O[C@@H]1COP(=O)([O-])O[C@H]1[C@@H](O)[C@H](n2ccc(=O)[nH]c2=O)O[C@@H]1COP(=O)([O-])O[C@H]1[C@@H](O)[C@H](n2ccc(=O)[nH]c2=O)O[C@@H]1COP(*)(=O)[O-]; synonyms pUpUpN residue; ChEBI 173079
a 3'-end uridine-uridine 2',3'-cyclophosphate residue (cpd39464): formula C18H19N4O18P3R, charge -3; SMILES *P(=O)([O-])OC[C@H]1O[C@@H](n2ccc(=O)[nH]c2=O)[C@H](O)[C@@H]1OP(=O)([O-])OC[C@H]1O[C@@H](n2ccc(=O)[nH]c2=O)[C@@H]2OP(=O)([O-])O[C@@H]21; ChEBI 173080
3'-terminal ribonucleotide 2'-phosphate residue (cpd39466): formula C5H7O9P2R2, charge -3; SMILES *[C@@H]1O[C@H](COP(*)(=O)[O-])[C@@H](O)[C@H]1OP(=O)([O-])[O-]; ChEBI 173113
ribonucleotide-uridine residue (cpd39467): formula C14H17N2O14P2R3, charge -2; SMILES *O[C@H]1[C@@H](O)[C@H](n2ccc(=O)[nH]c2=O)O[C@@H]1COP(=O)([O-])O[C@H]1[C@@H](O)[C@H](*)O[C@@H]1COP(*)(=O)[O-]; ChEBI 173117
ribonucleotide-ribonucleotide residue (cpd39468): formula C10H14O12P2R4, charge -2; SMILES *O[C@H]1[C@@H](O)[C@H](*)O[C@@H]1COP(=O)([O-])O[C@H]1[C@@H](O)[C@H](*)O[C@@H]1COP(*)(=O)[O-]; ChEBI 173118
(6Z)-nerolidol (cpd39469): formula C15H26O, charge 0; SMILES C=CC(C)(O)CC/C=C(/C)CCC=C(C)C; InChIKey FQTLCLSUCSAZDY-KAMYIIQDSA-N; synonyms (6Z)-3,7,11-trimethyldodeca-1,6,10-trien-3-ol; (Z)-3,7,11-trimethyldodeca-1,6,10-trien-3-ol; (Z)-nerolidol; cis-nerolidol; nerolidol cis-form; MetaCyc Z-nerolidol; ChEBI 173119; reaction: H2O + (2Z,6Z)-Farnesyl diphosphate => PPi + (6Z)-nerolidol (rxn56608)
(6R,7S)-himachala-9,11-diene (cpd39470): formula C15H24, charge 0; SMILES CC1=CC[C@@H]2C(=C1)C(C)(C)CCC[C@H]2C; InChIKey JMGZKUMTFGHNRS-OLZOCXBDSA-N; synonyms (+)-(6R,7S)-himachala-9,11-diene; (6R,7S)-(+)-himachala-9,11-diene; (9R,9aS)-3,5,5,9-tetramethyl-5,6,7,8,9,9a-hexahydro-1H-benzo[7]annulene; ChEBI 173120; reaction: (2Z,6E)-Farnesyl diphosphate => PPi + (6R,7S)-himachala-9,11-diene (rxn56609)
(1S,6S,7R)-sesquipiperitol (cpd39471): formula C15H26O, charge 0; SMILES CC(C)=CCCC(C)C1CCC(C)=CC1O; InChIKey ZOYAMQNIYAMHTE-UHFFFAOYSA-N; synonyms (1S,6S)-3-methyl-6-[(2R)-6-methylhept-5-en-2-yl]cyclohex-2-en-1-ol; (1S,6S,7R)-2,10-bisaboladien-1-ol; ChEBI 173121; reaction: H2O + Farnesyldiphosphate => PPi + (1S,6S,7R)-sesquipiperitol (rxn56612)
1'-[1,2-di-(9Z-octadecenoyl)-sn-glycero-3-phospho]-3'-[1-(9Z-octadecenoyl)-2-(9Z,12Z-octadecadienoyl)-sn-glycero-3-phospho]-glycerol (cpd39474): formula C81H146O17P2, charge -2; SMILES CCCCC/C=C\C/C=C\CCCCCCCC(=O)O[C@H](COC(=O)CCCCCCC/C=C\CCCCCCCC)COP(=O)([O-])OCC(O)COP(=O)([O-])OC[C@@H](COC(=O)CCCCCCC/C=C\CCCCCCCC)OC(=O)CCCCCCC/C=C\CCCCCCCC; InChIKey HGIKPGJCIWRORL-TVFZIFOYSA-L; ChEBI 173223; reaction: 1-Linoleoylglycerophosphocholine + 1'-[1,2-di-(9Z-octadecenoyl)-sn-glycero-3-phospho]-3'-[1-(9Z-octadecenoyl)-2-(9Z,12Z-octadecadienoyl)-sn-glycero-3-phospho]-glycerol <=> 1,2-(9Z,12Z-octadecadienoyl)-sn-glycero-3-phosphocholine + 1'-[1,2-di-(9Z-octadecenoyl)-sn-glycero-3-phospho]-3'-[1-(9Z-octadecenoyl)-sn-glycero-3-phospho]-glycerol (rxn56391)
5'-dephospho-uridine residue (cpd39475): formula C9H11N2O6R, charge 0; SMILES *O[C@H]1[C@@H](O)[C@H](n2ccc(=O)[nH]c2=O)O[C@@H]1CO; ChEBI 173224
a 16beta-hydroxysteroid (cpd39477): formula C19H31OR, charge 0; SMILES *C1[C@@H](O)CC2C3CCC4CCCCC4(C)C3CCC21C; synonyms 16beta-hydroxy steroids; ChEBI 17354; reaction: a 16alpha-hydroxysteroid <=> a 16beta-hydroxysteroid (rxn49014)
5-O-(indol-3-ylacetyl)-myo-inositol D-galactoside (cpd39479): formula C22H29NO12, charge 0; SMILES O=C(Cc1c[nH]c2ccccc12)O[C@@H]1[C@@H](O)[C@H](OC2O[C@H](CO)[C@H](O)[C@H](O)[C@H]2O)[C@@H](O)[C@H](O)[C@@H]1O; InChIKey VHFRZSJSHFOBOM-AJQUYQQFSA-N; synonyms (1S,2S,3R,4S,5S,6S)-3-(D-galactopyranosyloxy)-2,4,5,6-tetrahydroxycyclohexyl 1H-indol-3-ylacetate; ChEBI 17391; reaction: Indole-3-acetyl-myo-inositol + UDP-D-galactopyranose <=> UDP + H+ + 5-O-(indol-3-ylacetyl)-myo-inositol D-galactoside (rxn49391)
O-beta-D-xylosylzeatin (cpd39480): formula C15H21N5O5, charge 0; SMILES C/C(=C/CNc1ncnc2[nH]cnc12)CO[C@@H]1OC[C@@H](O)[C@H](O)[C@H]1O; InChIKey BTXBYCHDVZGXMF-IEDJDMPFSA-N; synonyms 2-methyl-4-(1H-purin-6-ylamino)but-2-en-1-yl beta-D-xylopyranoside; ChEBI 17438; reaction: UDP-xylose + zeatin <=> UDP + H+ + O-beta-D-xylosylzeatin (rxn48926)
1,2-bis(4-hydroxy-3-methoxyphenyl)ethylene (cpd39481): formula C16H16O4, charge 0; SMILES COc1cc(C=Cc2ccc(O)c(OC)c2)ccc1O; InChIKey KQPXJFAYGYIGRU-UHFFFAOYSA-N; synonyms 2,2'-dimethoxy-4,4'-(ethene-1,2-diyl)diphenol; 4,4'-ethene-1,2-diylbis(2-methoxyphenol); ChEBI 17501; reaction: O2 + 1,2-bis(4-hydroxy-3-methoxyphenyl)ethylene => 2 Vanillin (rxn49405)
2-methylpropanal oxime (cpd39482): formula C4H9NO, charge 0; SMILES CC(C)C=NO; InChIKey SYJPAKDNFZLSMV-UHFFFAOYSA-N; synonyms 1-(hydroxyimino)-2-methylpropane; 2-methyl-1-propanal oxime; N-hydroxy-2-methylpropanimine; isobutylaldoxime; ChEBI 17502; reaction: S-Adenosyl-L-methionine + 2-methylpropanal oxime <=> S-Adenosyl-homocysteine + H+ + 2-methylpropanal O-methyloxime (rxn48657)
an N-acyl-D-glutamate (cpd39483): formula C6H6NO5R, charge -2; SMILES *C(=O)N[C@H](CCC(=O)[O-])C(=O)[O-]; synonyms N-acyl-D-glutamate(2-); ChEBI 17503; reaction: H2O + H+ + an N-acyl-D-glutamate <=> D-Glutamate + a carboxylate (rxn48789)
an alpha-Kdo-(2->4)-alpha-Kdo-(2->6)-(acyl)2-lipid A (cpd39491): formula C42H54N2O39P2R6, charge -6; SMILES *C(=O)O[C@H](*)CC(=O)N[C@H]1[C@H](OC[C@H]2O[C@H](OP(=O)([O-])[O-])[C@H](NC(=O)C[C@@H](*)O)[C@@H](OC(=O)C[C@@H](*)O)[C@@H]2O)O[C@H](CO[C@]2(C(=O)[O-])C[C@@H](O[C@]3(C(=O)[O-])C[C@@H](O)[C@@H](O)[C@@H]([C@H](O)CO)O3)[C@@H](O)[C@@H]([C@H](O)CO)O2)[C@@H](OP(=O)([O-])[O-])[C@@H]1OC(=O)C[C@@H](*)OC(*)=O; synonyms an alpha-Kdo-(2->4)-alpha-Kdo-(2->6)-lipid A; ChEBI 176431; reaction: Long-Chain-Acyl-ACPs + an alpha-Kdo-(2->4)-alpha-Kdo-(2->6)-(acyl)-lipid IVA <=> ACP + an alpha-Kdo-(2->4)-alpha-Kdo-(2->6)-(acyl)2-lipid A (rxn56707)
O(3)-{6-O-sulfo-N-acetyl-beta-D-glucosaminyl-(1->3)-beta-D-galactosyl-(1->3)-N-acetyl-alpha-D-galactosaminyl}-L-threonine residue (cpd39492): formula C26H43N3O20R2S, charge 0; SMILES *[NH2+][C@H](C(*)=O)[C@@H](C)O[C@H]1O[C@H](CO)[C@H](O)[C@H](O[C@@H]2O[C@H](CO)[C@H](O)[C@H](O[C@@H]3O[C@H](COS(=O)(=O)[O-])[C@@H](O)[C@H](O)[C@H]3NC(C)=O)[C@H]2O)[C@H]1NC(C)=O; ChEBI 176489
O(3)-{6-O-sulfo-N-acetyl-beta-D-glucosaminyl-(1->3)-beta-D-galactosyl-(1->3)-N-acetyl-alpha-D-galactosaminyl}-L-serine residue (cpd39493): formula C25H41N3O20R2S, charge 0; SMILES *[NH2+][C@@H](CO[C@H]1O[C@H](CO)[C@H](O)[C@H](O[C@@H]2O[C@H](CO)[C@H](O)[C@H](O[C@@H]3O[C@H](COS(=O)(=O)[O-])[C@@H](O)[C@H](O)[C@H]3NC(C)=O)[C@H]2O)[C@H]1NC(C)=O)C(*)=O; ChEBI 176490
O(3)-{N-acetyl-beta-D-glucosaminyl-(1->3)-beta-D-galactosyl-(1->3)-N-acetyl-alpha-D-galactosaminyl}-L-serine residue (cpd39494): formula C25H42N3O17R2, charge 1; SMILES *[NH2+][C@@H](CO[C@H]1O[C@H](CO)[C@H](O)[C@H](O[C@@H]2O[C@H](CO)[C@H](O)[C@H](O[C@@H]3O[C@H](CO)[C@@H](O)[C@H](O)[C@H]3NC(C)=O)[C@H]2O)[C@H]1NC(C)=O)C(*)=O; ChEBI 176491
O(3)-{N-acetyl-beta-D-glucosaminyl-(1->3)-beta-D-galactosyl-(1->3)-N-acetyl-alpha-D-galactosaminyl}-L-threonine residue (cpd39495): formula C26H44N3O17R2, charge 1; SMILES *[NH2+][C@H](C(*)=O)[C@@H](C)O[C@H]1O[C@H](CO)[C@H](O)[C@H](O[C@@H]2O[C@H](CO)[C@H](O)[C@H](O[C@@H]3O[C@H](CO)[C@@H](O)[C@H](O)[C@H]3NC(C)=O)[C@H]2O)[C@H]1NC(C)=O; ChEBI 176492
O(3)-{beta-D-galactosyl-(1->3)-[6-O-sulfo-N-acetyl-beta-D-glucosaminyl-(1->6)]-N-acetyl-alpha-D-galactosaminyl}-L-threonine residue (cpd39496): formula C26H43N3O20R2S, charge 0; SMILES *[NH2+][C@H](C(*)=O)[C@@H](C)O[C@H]1O[C@H](CO[C@@H]2O[C@H](COS(=O)(=O)[O-])[C@@H](O)[C@H](O)[C@H]2NC(C)=O)[C@H](O)[C@H](O[C@@H]2O[C@H](CO)[C@H](O)[C@H](O)[C@H]2O)[C@H]1NC(C)=O; ChEBI 176493
O(3)-{beta-D-galactosyl-(1->3)-[6-O-sulfo-N-acetyl-beta-D-glucosaminyl-(1->6)]-N-acetyl-alpha-D-galactosaminyl}-L-serine residue (cpd39497): formula C25H41N3O20R2S, charge 0; SMILES *[NH2+][C@@H](CO[C@H]1O[C@H](CO[C@@H]2O[C@H](COS(=O)(=O)[O-])[C@@H](O)[C@H](O)[C@H]2NC(C)=O)[C@H](O)[C@H](O[C@@H]2O[C@H](CO)[C@H](O)[C@H](O)[C@H]2O)[C@H]1NC(C)=O)C(*)=O; ChEBI 176494
3,3',5'-triiodo-L-thyronine sulfate (cpd39499): formula C15H11I3NO7S, charge -1; SMILES [NH3+][C@@H](Cc1ccc(Oc2cc(I)c(OS(=O)(=O)[O-])c(I)c2)c(I)c1)C(=O)[O-]; InChIKey BWRJFXXHPZMDPS-LBPRGKRZSA-M; ChEBI 176513; reaction: Adenosine 3-5-bisphosphate + H+ + 3,3',5'-triiodo-L-thyronine sulfate => 3-phosphoadenylylsulfate + 3,3',5'-Triiodo-L-thyronine (rxn56419)
3,3'-diiodo-L-thyronine sulfate (cpd39500): formula C15H12I2NO7S, charge -1; SMILES [NH3+][C@@H](Cc1ccc(Oc2ccc(OS(=O)(=O)[O-])c(I)c2)c(I)c1)C(=O)[O-]; InChIKey NBAZIIRGURJZJA-LBPRGKRZSA-M; ChEBI 176515; reaction: Adenosine 3-5-bisphosphate + H+ + 3,3'-diiodo-L-thyronine sulfate => 3-phosphoadenylylsulfate + 2-amino-3-[4-(4-hydroxy-3-iodophenoxy)-3-iodophenyl]propanoic acid (rxn56420)
3'-terminal pUpA residue (cpd39501): formula C19H22N7O14P2R, charge -2; SMILES *P(=O)([O-])OC[C@H]1O[C@@H](n2ccc(=O)[nH]c2=O)[C@H](O)[C@@H]1OP(=O)([O-])OC[C@H]1O[C@@H](n2cnc3c(N)ncnc32)[C@H](O)[C@@H]1O; ChEBI 176518
O-[S-(3-oxo-6-carboxyhexanoyl)pantetheine-4'-phosphoryl]serine residue (cpd39502): formula C21H33N3O12PR2S, charge -1; SMILES *[NH2+][C@@H](COP(=O)([O-])OCC(C)(C)[C@@H](O)C(=O)NCCC(=O)NCCSC(=O)CC(=O)CCCC(=O)[O-])C(*)=O; synonyms O-[S-(3-oxo-pimeloyl)pantetheine-4'-phosphoryl]serine residue; ChEBI 176519
an omega-methyl-very-long-chain fatty acid (cpd39505): formula C2H4O2R, charge 0; SMILES C*C(=O)O; ChEBI 176541; reaction: O2 + an omega-methyl-very-long-chain fatty acid + reduced [NADPH--hemoprotein reductase] <=> H2O + H+ + OMEGA-HYDROXY-FATTY-ACID + oxidized [NADPH--hemoprotein reductase] (rxn56433)